MNXR201951: reaction in the MetaNetX namespace

Reaction: ITP (MNXM1103428) [side 1] + CTP (MNXM1103718) [side 2] = ITP (MNXM1103428) [side 2] + CTP (MNXM1103718) [side 1]
Mass and charge balanced. Transport between compartments.
Compounds:
- ITP (MNXM1103428; chebi:61402), C10H11N4O14P3, charge -4, SMILES O=C1NC=NC2=C1N=CN2[C@@H]1O[C@H](COP(=O)([O-])OP(=O)([O-])OP(=O)([O-])[O-])[C@@H](O)[C@H]1O
- CTP (MNXM1103718; chebi:37563), C9H12N3O14P3, charge -4, SMILES NC1=NC(=O)N([C@@H]2O[C@H](COP(=O)([O-])OP(=O)([O-])OP(=O)([O-])[O-])[C@@H](O)[C@H]2O)C=C1

The same reaction in each source database:
- Rhea 73639: ITP(in) + CTP(out) = ITP(out) + CTP(in)
